One subsystem of Curated model of A. baumannii ATCC 19606 (BioModels MODEL2406250008), a genome-scale metabolic model of Acinetobacter baumannii ATCC 19606 = CIP 70.34 = JCM 6841: 1 reaction and 1 gene.

- External D-Glutamate [extracellular] + External H+ [extracellular] → D-Glutamate [cytoplasm] + H+ [cytoplasm]. D-Glutamate:proton symporter, encoded by PROKKA_03730.

Subsystem: DGLU transport